ilicicolin A epoxide (cpd38789) in ModelSEED biochemistry

formula C23H30ClO4, charge -1; SMILES C/C(=C\Cc1c([O-])c(Cl)c(C)c(C=O)c1O)CC/C=C(\C)CC[C@@H]1OC1(C)C; InChIKey LMVCGMIGVKSDEQ-LHDPSMIPSA-M

ChEBI 146155

Formed in:
- NADPH + O2 + H+ + ilicicolin A => H2O + NADP + ilicicolin A epoxide (rxn55395)
Consumed in:
- ilicicolin A epoxide => ilicicolin C (rxn55396)
- NADPH + O2 + H+ + ilicicolin A epoxide => H2O + NADP + 16-hydroxy-ilicicolin A epoxide (rxn55398)